Funebrine
KEGG compound C10145

[Properties]
Formula: C18H24N2O5
Exact mass: 348.1685
Mol weight: 348.39

[Cross-references]
CAS: 90605-98-4
PubChem: 12331
ChEBI: 5192
KNApSAcK: C00002039
NIKKAJI: J1.125.847F
